Organism: Arabidopsis thaliana
Assembly: Heterotetramer

Components:
ASK20 (SKP1-like protein 20, UniProt A8MQG7), 1 copy
myo-inositol hexakisphosphate (CHEBI:17401), 1 copy
zinc(2+) (CHEBI:29105), 3 copies
TIR1 (Protein TRANSPORT INHIBITOR RESPONSE 1, UniProt Q570C0), 1 copy
RBX1A (RING-box protein 1a, UniProt Q940X7), 1 copy
CUL2 (Cullin-2, UniProt Q9SRZ0), 1 copy

Ligands: indole-3-acetic acid (IAA) (CHEBI:16411)
EC: 2.3.2.27
Evidence: biological system reconstruction evidence based on inference from background scientific knowledge used in manual assertion (ECO:0005547)
References: PMID 17410169, PMID 21554755

Complex: SCF(TIR1) ubiquitin ligase complex, variant CUL2-RBX1A-ASK20
Complex Portal accession: CPX-1576
Also called: CRL1 complex; Cullin-RING Ligase 1 complex; Cullin-RING ubiquitin Ligase 1 complex; Cullin-Really Interesting New Gene E3 Ligase 1; Cullin-RING E3 ubiquitin ligase 1; SCF-TIR1 ubiquitin-ligase complex

SCF-TIR1 is a member of the SCF (Skp1-Cullin-F-box) E3 ubiquitin ligase family, which catalyse the last step of ubiquitination cascade, promoting transfer of ubiquitin from an E2 enzyme to form a covalent bond with a substrate lysine. It perceives auxin signal and degrades Aux/IAA transcription repressors.

Properties: CUL2 is elongated and functions as a scaffold in the complex. ASK21 binds to the N-terminal region of CUL2 and acts as an adapter recruiting the F-box protein TIR1 which binds to indole-3-acetic acid (IAA) and the substrate, Aux/IAA transcription repressors. RBX1B binds to the C-terminal cullin-homology domain of CUL2 and recruits E2 enzyme. The leucine-rich repeat domain of TIR1 contains an inositol hexakisphosphate co-factor and recognizes auxin and the Aux/IAA polypeptide substrate through a single surface pocket. Anchored to the base of the TIR1 pocket, auxin binds to a partially promiscuous site. Docked on top of auxin, the Aux/IAA substrate peptide occupies the rest of the TIR1 pocket and completely encloses the hormone-binding site. By filling in a hydrophobic cavity at the protein interface, auxin enhances the TIR1-substrate interactions by acting as a molecular glue.

Gene Ontology: response to auxin (GO:0009733); SCF ubiquitin ligase complex (GO:0019005); auxin-activated signaling pathway (GO:0009734)